Reaction: Alkane (MNXM730254) + H2O2 (MNXM732620) + bromide (MNXM740736) = bromo group (MNXM731498) + 2 H2O (WATER)
Not balanced or not checked.
Compounds:
- Alkane (MNXM730254; keggC:C01371), H4*, charge 0, SMILES [H][*]([H])([H])[H]
- H2O2 (MNXM732620; chebi:16240), H2O2, charge 0, SMILES [H]OO[H]
- bromide (MNXM740736; chebi:15858), Br, charge -1, SMILES [Br-]
- bromo group (MNXM731498; chebi:47265), H3Br*, charge 0, SMILES [H][*]([H])([H])Br
- H2O (WATER; mnx:WATER), H2O, charge 0, SMILES [H]O[H]

The same reaction in each source database:
- KEGG: Alkane + Hydrobromic acid + Hydrogen peroxide <=> RBr + 2 H2O

Names: bromide:hydrogen-peroxide oxidoreductase; bromide peroxidase
EC numbers: 1.11.1.18 (bromide peroxidase)
Source identifiers: KEGG R09505
MetaNetX MNXR112925
